EC 1.11.1.9: glutathione peroxidase (BRENDA) (part 1 of 8)
Reaction: 2 glutathione + H2O2 = glutathione disulfide + 2 H2O
Class: Oxidoreductases > Acting on a peroxide as acceptor > Peroxidases
Synonyms: 2-SeCD, 3,3'-telluro-bis(proapne-3,1-diyl)adamantane carboxylate, 6P229, ADA-Te-OH, ARMEP24, AtGPX1, ATGPX3, c-GPx4, Cellular glutathione peroxidase, cgd3_460, cGPx, Cuticular glycoprotein GP29, DI29, ebselen, EGLP, Epididymis-specific glutathione peroxidase-like protein, Extracellular glutathione peroxidase, G-6137, Gastrointestinal glutathione peroxidase, glutathione peroxidase 1, glutathione peroxidase 2, glutathione peroxidase 3, glutathione peroxidase 4, glutathione peroxidase Gpx2, glutathione peroxidase Gpx3, glutathione peroxidase-1, glutathione peroxidase-2, glutathione peroxidase-3, glutathione peroxidase-4, glutathione-dependent peroxidase I, glutathione:hydrogen-peroxide oxidoreductase, GP30, GPRP, GPX, Gpx-1, GPx-2, GPx-3, GPx-4, GPx-5, GPx-6, GPx-7, GPx-8, GPX1, Gpx2, GPX3, GPx4, GPX5, GSH peroxidase, GSH-Px, GSHPx, GSHPx-GI, intracellular GpX, m-GPx4, Major androgen-regulated protein, Major surface antigen GP29, n-GPx4, Nt-SubC08, Odorant-metabolizing protein RY2D1, Os02g0664000, OsGPX5, peroxidase, glutathione, PGdx, pGPx, PHGPX, phospholipid glutathione peroxidase, phospholipid hydroperoxide glutathione peroxidase, phospholipid hydroperoxide glutathione peroxidase, nuclear form, phospholipid hydroperoxide Gpx, plasma glutathione peroxidase, prion protein Ure2, reduced glutathione peroxidase, Salt-associated protein, Se-GPx, Se-hGSTZ1-1, Se-scFv-B3, secreted GpX, SeGPx, selenium containing glutathione transferase zeta1-1, selenium-dependent glutathione peroxidase, selenium-glutathione peroxidase, seleno-dependent glutathione peroxidase 1, selenosubtilisin, snGPx, TcGPXI, TTHERM_00046090, TTHERM_00046110, TTHERM_01099010, Ure2
KEGG pathways: Arachidonic acid metabolism; Glutathione metabolism
MetaCyc pathways: arachidonate metabolites biosynthesis; glutathione-peroxide redox reactions; reactive oxygen species degradation
BRENDA pathways: arachidonic acid metabolism

Protein:
- Mammalia, Ovis aries, Homo sapiens, Mesocricetus auratus, Oncorhynchus mykiss, Rattus norvegicus, Bos taurus, no activity in plants, aves, Chondrichthyes, Testudines, Brugia pahangi, Trypanosoma cruzi, Pisum sativum, Oryctolagus cuniculus, Schistosoma mansoni, Lateolabrax japonicus, Gallus gallus, Saccharomyces cerevisiae, Cricetulus griseus, Mus musculus, Lucilia cuprina, Thunnus maccoyii, Canis lupus familiaris, Sus scrofa, Equus caballus, Saccharomyces cerevisiae YPH499, no activity in Gallus gallus, no activity in Onchorhynchus mykiss, no activity in Bos taurus, Ruditapes philippinarum, Procambarus clarkii, synthetic construct, Hyalomma dromedarii, Saccharomyces boulardii (nom. inval.), Camelus dromedarius [Flohe 1985, Tappel 1984, Ganther 1984, Charmagnol 1983, Chaudiere 1983, Bell 1982, Yoshida 1982, Wendel 1981, Yoshimura 1980, Ladenstein 1979, Nakamura 1974, Splittgerber 1979, Awasthi 1979, Zakowski 1978, Stults 1977, Chiu 1976, Flohe 1984, Gunzler 1984, Epp 1983, Flohe 1971a, Flohe 1971b, Flohe 1982, Flohe 1972, Flohe 1989, Tang 1995]
- further papers [Asahi 1995, Wilkinson 2002a, Edwards 1996, Hiratsuka 1997, Marinho 1997, Chiba 1999, Mei 1996, Garberg 1999, Nagai 2002, Rey 1994, Miyazaki 1996, Singh 1994, Januel 2003, Antunes 2002, Park 2003, Prabhu 2002, Suzuki 2002, Wilkinson 2002b, Bai 2004, Ran 2004, Short 2003, Tanaka 2002, Yang 2006a, Stephensen 2007, Matsushima 2006]
- further papers [Kho 2006, Herbette 2005, Kaynar 2005, Yamasaki 2006, Zhang 2005, Yu 2005, Thompson 2006, McLean 2005, Mysore 2005, Drew 2005, Steinbrenner 2006, Lei 2005, Esworthy 2005, Romanowska 2007, Drevet 2006, Luciano 2006, Vaisberg 2005, Yang 2006b, Lee 2007, Bertelsmann 2007, Eybl 2007, Liu 2008, Robertson 2007, Savaskan 2007b, Chrissobolis 2008]
- further papers [Zheng 2008, Barschak 2007, Durmaz 2007, Prasad 2008, Huo 2008, Ding 2007, Thirunavukkarasu 2008, Jacobson 2007, Jelezarsky 2008, Sobekova 2009, Gudmundsdottir 2008, Tsuru-Aoyagi 2009, Shulgin 2008, Wang 2009, Ha 2009, Banning 2008, Espinoza 2008, He 2009, Chung 2009, Takata 2009, Gallo 2009, Yang 2010, Westphal 2009, Franco 2009, Zhang 2011]
- further papers [Xia 2013, Nogales 2013, Jiao 2015, Hidalgo 2014, Yin 2015, Kheirabadi 2016, Wang 2014, Ibrahim 2016, Badr 2021, Chafik 2019, Hu 2018, Razygraev 2018, Ramadhani 2022, Yu 2021]
- Aloa barbadensis Miller; Aloe vera [Sabeh 1994]
- B6C3F1/J mice, mating C57BL/6J female mice to C3H/HeJ male mice; Mus musculus [Yang 2010]
- Fischer-344 rats; Rattus norvegicus [Rogers 2002]
- Hep-G2 cells; Homo sapiens [Chu 1993]
- IFO 0895; Cyberlindnera mrakii [Inoue 1995]
- L. ssp. indica cv. 9311; Oryza sativa [Wang 2017b]
- RD; Haemophilus influenzae, Haemophilus influenzae RD [Pauwels 2003]
- Saos-2 cell line; U2-OS cell line; Homo sapiens [Tan 1999]
- breed Holstein-Friesian; Bos taurus [Pilarczyk 2012]
- cultivar Jubilant; Hordeum vulgare [Haluskova 2009]
- male Sprague-Dawley; Rattus norvegicus [Sindhu 2005]
- not in guinea pig; Mammalia [Mannervik 1985]
- pacu; Piaractus mesopotamicus [Cunha Bastos 2007]
- rat theta-class glutathione transferase T2-2 (rGST T2-2) presents an ideal scaffold for the design of a novel glutathione peroxidase catalyst because it binds GSH and contains a serine close to substrate binding site, which can be chemically modified to bind selenium. The modified Se-rGST T2-2 efficiently catalyzes the reduction of hydrogen peroxide, and the glutathione peroxidase activity surpasses the activities of some natural glutathione peroxidases; Rattus norvegicus [Ren 2002]
- transgenic mice with 200 copies of the human GPx-1 gene; Homo sapiens [McLean 2005]
- variety gang-2; Hordeum vulgare [Liu 2011]
- zebra-seabream; Diplodus cervinus [Branco 2012]
- A0A145P6R4; Portunus trituberculatus [Li 2016]
- A0A1J0KJK8, A0A1J0KJL1, A0A1J0KJL2, A0A1J0KJL6; Symbiodinium sp. clade A ex Anemonia viridis [Pey 2017]

References:
[Flohe 1985] Flohe, L. The glutathione peroxidase reaction: molecular basis of the antioxidant function of selenium in mammals (1985), Curr. Top. Cell. Regul., 27, 473-478.
[Mannervik 1985] Mannervik, B. Glutathione peroxidase (1985), Methods Enzymol., 113, 490-495.
[Tappel 1984] Tappel, A.L. Selenium-glutathione peroxidase: properties and synthesis (1984), Curr. Top. Cell. Regul., 24, 87-96.
[Ganther 1984] Ganther, H.E.; Kraus, R.J. Oxidation states of glutathione peroxidase (1984), Methods Enzymol., 107, 593-602.
[Charmagnol 1983] Charmagnol, F.; Sinet, P.M.; Jerome, H. Selenium-dependent and non-selenium-dependent glutathione peroxidases in human tissue extracts (1983), Biochim. Biophys. Acta, 759, 49-57.
[Chaudiere 1983] Chaudiere, J.; Tappel, A.L. Purification and characterization of selenium-glutathione peroxidase from hamster liver (1983), Arch. Biochem. Biophys., 226, 448-457.
[Bell 1982] Bell, J.G.; Cowey, C.B. Comparative studies on glutathionenperoxidase from the liver of rainbow trout (Salmo gairdnerii) (1982), Biochem. Soc. Trans., 10, 451.
[Yoshida 1982] Yoshida, M.; Iwami, K.; Yasumoto, K. Purification and immunochemical analysis of rat liver glutathione peroxidase (1982), Agric. Biol. Chem., 46, 41-46.
[Wendel 1981] Wendel, A. Glutathione peroxidase (1981), Methods Enzymol., 77, 325-333.
[Yoshimura 1980] Yoshimura, S.; Komatsu, N.; Watanabe, K. Purification and immunohistochemical localization of rat liver glutathione peroxidase (1980), Biochim. Biophys. Acta, 621, 130-137.
[Ladenstein 1979] Ladenstein, R.; Epp, O.; Bartels, K.; Jones, A.; Huber, R. Structure analysis and molecular model of the selenoenzyme glutathione peroxidase at 2.8 A resolution (1979), J. Mol. Biol., 134, 199-218.
[Nakamura 1974] Nakamura, W.; Hosoda, S.; Hayashi, K. Purification and properties of rat liver glutathione peroxidase (1974), Biochim. Biophys. Acta, 358, 251-261.
[Splittgerber 1979] Splittgerber, A.G.; Tappel, A.L. Steady state and pre-steady state kinetic properties of rat liver selenium-glutathione peroxidase (1979), J. Biol. Chem., 254, 9807-9813.
[Awasthi 1979] Awasthi, Y.C.; Dao, D.D.; Lal, A.K.; Srivastava, S.K. Purification and properties of glutathione peroxidase from human placenta (1979), Biochem. J., 177, 471-476.
[Zakowski 1978] Zakowski, J.J.; Tappel, A.L. Purification and properties of rat liver mitochondrial glutathione peroxidase (1978), Biochim. Biophys. Acta, 526, 65-76.
[Stults 1977] Stults, F.H.; Forstrom, J.W.; Chiu, D.T.Y.; Tappel, A.L. Rat liver glutathione peroxidase: purification and study of multiple forms (1977), Arch. Biochem. Biophys., 183, 490-497.
[Chiu 1976] Chiu, D.T.Y.; Stults, F.H.; Tappel, A.L Purification and properties of rat lung soluble glutathione peroxidase (1976), Biochim. Biophys. Acta, 445, 558-566.
[Flohe 1984] Flohe, L.; Gunzler, W.A. Assays of glutathione peroxidase (1984), Methods Enzymol., 105, 114-121.
[Gunzler 1984] Gunzler, W.A.; Steffens, G.J.; Grossmann, A.; Kim, S.M.A.; อtting, F.; Wendel, A.; Flohe, L. The amino-acid sequence of bovine glutathione peroxidase (1984), Hoppe-Seyler's Z. Physiol. Chem., 365, 195-212.
[Epp 1983] Epp, O.; Ladenstein, R.; Wendel, A. The refined structure of the selenoenzyme glutathione peroxidase at 0.2-nm resolution (1983), Eur. J. Biochem., 133, 51-69.
[Flohe 1971a] Flohe, L.; Eisele, B.; Wendel, A. Glutathione peroxidase. I. Isolation and determinations of molecular weight (1971), Hoppe-Seyler's Z. Physiol. Chem., 352, 151-158.
[Flohe 1971b] Flohe, L.; Gunzler, W.; Jung, G.; Schaich, E.; Schneider, F. Glutathione peroxidase. II. Substrate specificity and inhibitory effects of substrate analogues (1971), Hoppe-Seyler's Z. Physiol. Chem., 352, 159-169.
[Flohe 1982] Flohe, L. Glutathione peroxidase brought into focus (1982), Free Radic. Biol. Med., 5, 223-254.
[Flohe 1972] Flohe, L.; Loschen, G.; Gunzler, W.A.; Eichele, E. Glutathione peroxidase. V. The kinetic mechanism (1972), Hoppe-Seyler's Z. Physiol. Chem., 353, 987-999.
[Flohe 1989] Flohe, L. The selenoprotein glutathione peroxidase (1989), Coenzymes and cofactors, Glutathione, Chem. Biochem. Med. Aspects Pt. A (Dolphin D, Poulson R, Avromonic O, eds. ) John Wiley & Sons, New York, , 643-731.
[Tang 1995] Tang, L.; Gounaris, K.; Griffiths, C.; Selkirk, M.E. Heterologous expression and enzymic properties of a selenium-independent glutathione peroxidase from the parasitic nematode Brugia pahangi (1995), J. Biol. Chem., 270, 18313-18318.
[Inoue 1995] Inoue, Y.; Tran, L.T.; Kamakura, M.; Izawa, S.; Miki, T.; Tsujimoto, Y.; Kimura, A. Oxidative stress response in yeast: glutathione peroxidase of Hansenula mrakii is bound to the membrane of both mitochondria and cytoplasm (1995), Biochim. Biophys. Acta, 1245, 325-330.
[Asahi 1995] Asahi, M.; Fujii, J.; Suzuki, K.; Seo, H.G.; Kuzuya, T.; Hori, M.; Tada, M.; Fujii, S.; Taniguchi, N. Inactivation of glutathione peroxidase by nitric oxide. Implication for cytotoxicity (1995), J. Biol. Chem., 270, 21035-21039.
[Tan 1999] Tan, M.; Li, S.; Swaroop, M.; Guan, K.; Oberley, L.W.; Sun, Y. Transcriptional activation of the human glutathione peroxidase promoter by p53 (1999), J. Biol. Chem., 274, 12061-12066.
[Chu 1993] Chu, F.F.; Doroshow, J.H.; Esworthy, R.S. Expression, characterization, and tissue distribution of a new cellular selenium-dependent glutathione peroxidase, GSHPx-GI (1993), J. Biol. Chem., 268, 2571-2576.
[Wilkinson 2002a] Wilkinson, S.R.; Taylor, M.C.; Touitha, S.; Mauricio, I.L.; Meyer, D.J.; Kelly, J.M. TcGPXII, a glutathione-dependent Trypanosoma cruzi peroxidase with substrate specificity restricted to fatty acid and phospholipid hydroperoxides, is localized to the endoplasmic reticulum (2002), Biochem. J., 364, 787-794.
[Edwards 1996] Edwards, R. Characterization of glutathione transferases and glutathione peroxidases in pea (Pisum sativum) (1996), Physiol. Plant., 98, 594-604.
[Hiratsuka 1997] Hiratsuka, A.; Yamane, H.; Yamazaki, S.; Ozawa, N.; Watabe, T. Subunit Ya-specific glutathione peroxidase activity toward cholesterol 7-hydroperoxides of glutathione S-transferases in cytosols from rat liver and skin (1997), J. Biol. Chem., 272, 4763-4769.
[Marinho 1997] Marinho, H.S.; Antunes, F.; Pinto, R.E. Role of glutathione peroxidase and phospholipid hydroperoxide glutathione peroxidase in the reduction of lysophospholipid hydroperoxides (1997), Free Radic. Biol. Med., 22, 871-883.
[Chiba 1999] Chiba, N.; Imai, H.; Narashima, K.; Arai, M.; Oshima, G.I.; Kunimoto, M.; Nakagawa, Y. Cellular glutathione peroxidase as a predominant scavenger of hydroperoxyeicosatetraenoic acids in rabbit alveolar macrophages (1999), Biol. Pharm. Bull., 22, 1047-1051.
[Rogers 2002] Rogers, L.K.; Gupta, S.; Welty, S.E.; Hansen, T.N.; Smith, C.V. Nuclear and nucleolar glutathione reductase, peroxidase, and transferase activities in livers of male and female Fischer-344 Rats (2002), Toxicol. Sci., 69, 279-285.
[Mei 1996] Mei, H.; Thakur, A.; Schwartz, J.; Lo Verde, P.T. Expression and characterization of glutathione peroxidase activity in the human blood fluke Schistosoma mansoni (1996), Infect. Immun., 64, 4299-4306.
[Sabeh 1994] Sabeh, F.; Wright, T.; Norton, S.J. Purification and characterization of a glutathione peroxidase from the Aloe vera plant (1994), Enzyme Protein, 47, 92-98.
[Garberg 1999] Garberg, P.; Engman, L.; Tolmachev, V.; Lundqvist, H.; Gerdes, R.G.; Cotgreave, I.A. Binding of tellurium to hepatocellular selenoproteins during incubation with inorganic tellurite: consequences for the activity of selenium-dependent glutathione peroxidase (1999), Int. J. Biochem. Cell Biol., 31, 291-301.
[Nagai 2002] Nagai, T.; Yukimoto, T.; Suzuki, N. Glutathione peroxidase from the liver of Japanese sea bass Lateolabrax japonicus (2002), Z. Naturforsch. C, 57, 172-176.
[Rey 1994] Rey, C.; Vericel, E.; Nemoz, G.; Chen, W.; Chapuy, P.; Lagarde, M. Purification and characterization of glutathione peroxidase from human blood platelets. Age-related changes in the enzyme (1994), Biochim. Biophys. Acta, 1226, 219-224.
[Miyazaki 1996] Miyazaki, S.; Motoi, Y. Purification and characterisation of chicken liver monomeric glutathione peroxidase (1996), Br. Poult. Sci., 37, 651-660.
[Singh 1994] Singh, A.K.; Dhaunsi, G.S.; Gupta, M.P.; Orak, J.K.; Asayama, K.; Singh, I. Demonstration of glutathione peroxidase in rat liver peroxisomes and its intraorganellar distribution (1994), Arch. Biochem. Biophys., 315, 331-338.
[Januel 2003] Januel, C.; Fay, L.B.; Ruggiero, D.; Lagarde, M.; Vericel, E. Covalent coupling of reduced glutathione with ribose: loss of cosubstrate ability to glutathione peroxidase (2003), Biochim. Biophys. Acta, 1620, 125-132.
[Sindhu 2005] Sindhu, R.K.; Ehdaie, A.; Farmand, F.; Dhaliwal, K.K.; Nguyen, T.; Zhan, C.D.; Roberts, C.K.; Vaziri, N.D. Expression of catalase and glutathione peroxidase in renal insufficiency (2005), Biochim. Biophys. Acta, 1743, 86-92.
[Ren 2002] Ren, X.; Jemth, P.; Board, P.G.; Luo, G.; Mannervik, B.; Liu, J.; Zhang, K.; Shen, J. A semisynthetic glutathione peroxidase with high catalytic efficiency. Selenoglutathione transferase (2002), Chem. Biol., 9, 789-794.
[Antunes 2002] Antunes, F.; Han, D.; Cadenas, E. Relative contributions of heart mitochondria glutathione peroxidase and catalase to H(2)O(2) detoxification in in vivo conditions (2002), Free Radic. Biol. Med., 33, 1260-1267.
[Park 2003] Park, Y.S.; Koh, Y.H.; Takahashi, M.; Miyamoto, Y.; Suzuki, K.; Dohmae, N.; Takio, K.; Honke, K.; Taniguchi, N. Identification of the binding site of methylglyoxal on glutathione peroxidase: methylglyoxal inhibits glutathione peroxidase activity via binding to glutathione binding sites Arg 184 and 185 (2003), Free Radic. Res., 37, 205-211.
[Prabhu 2002] Prabhu, H.R. In vivo inhibition of selenium dependent glutathione peroxidase and superoxide dismutase in rats by diethyldithiocarbamate (2002), Indian J. Exp. Biol., 40, 258-261.
[Suzuki 2002] Suzuki, K.; Koike, H.; Matsui, H.; Ono, Y.; Hasumi, M.; Nakazato, H.; Okugi, H.; Sekine, Y.; Oki, K.; Ito, K.; Yamamoto, T.; Fukabori, Y.; Kurokawa, K.; Yamanaka, H. Genistein, a soy isoflavone, induces glutathione peroxidase in the human prostate cancer cell lines LNCaP and PC-3 (2002), Int. J. Cancer, 99, 846-852.
[Wilkinson 2002b] Wilkinson, S.R.; Meyer, D.J.; Taylor, M.C.; Bromley, E.V.; Miles, M.A.; Kelly, J.M. The Trypanosoma cruzi enzyme TcGPXI is a glycosomal peroxidase and can be linked to trypanothione reduction by glutathione or tryparedoxin (2002), J. Biol. Chem., 277, 17062-17071.
[Pauwels 2003] Pauwels, F.; Vergauwen, B.; Vanrobaeys, F.; Devreese, B.; Van Beeumen, J.J. Purification and characterization of a chimeric enzyme from Haemophilus influenzae Rd that exhibits glutathione-dependent peroxidase activity (2003), J. Biol. Chem., 278, 16658-16666.
[Bai 2004] Bai, M.; Zhou, J.M.; Perrett, S. The yeast prion protein Ure2 shows glutathione peroxidase activity in both native and fibrillar forms (2004), J. Biol. Chem., 279, 50025-50030.
[Ran 2004] Ran, Q.; Liang, H.; Gu, M.; Qi, W.; Walter, C.A.; Roberts, L.J.2nd.; Herman, B.; Richardson, A.; Van Remmen, H. Transgenic mice overexpressing glutathione peroxidase 4 are protected against oxidative stress-induced apoptosis (2004), J. Biol. Chem., 279, 55137-55146.
[Short 2003] Short, M.D.; Xie, Y.; Li, L.; Cassidy, P.B.; Roberts, J.C. Characteristics of selenazolidine prodrugs of selenocysteine: toxicity and glutathione peroxidase induction in V79 cells (2003), J. Med. Chem., 46, 3308-3313.
[Tanaka 2002] Tanaka, Y.; Tran, P.O.; Harmon, J.; Robertson, R.P. A role for glutathione peroxidase in protecting pancreatic beta cells against oxidative stress in a model of glucose toxicity (2002), Proc. Natl. Acad. Sci. USA, 99, 12363-12368.
[Yang 2006a] Yang, Z.; Zhou, C.Z. Purification, crystallization and preliminary X-ray analysis of glutathione peroxidase | from Saccharomyces cerevisiae (2006), Acta Crystallogr. Sect. F, 62, 593-596.
[Stephensen 2007] Stephensen, C.B.; Marquis, G.S.; Douglas, S.D.; Kruzich, L.A.; Wilson, C.M. Glutathione, glutathione peroxidase, and selenium status in HIV-positive and HIV-negative adolescents and young adults (2007), Am. J. Clin. Nutr., 85, 173-181.
[Matsushima 2006] Matsushima, S.; Kinugawa, S.; Ide, T.; Matsusaka, H.; Inoue, N.; Ohta, Y.; Yokota, T.; Sunagawa, K.; Tsutsui, H. Overexpression of glutathione peroxidase attenuates myocardial remodeling and preserves diastolic function in diabetic heart (2006), Am. J. Physiol. Heart Circ. Physiol., 291, H2237-H2245.
[Kho 2006] Kho, C.W.; Lee, P.Y.; Bae, K.H.; Cho, S.; Lee, Z.W.; Park, B.C.; Kang, S.; Lee, d.o.H.; Park, S.G. Glutathione peroxidase 3 of Saccharomyces cerevisiae regulates the activity of methionine sulfoxide reductase in a redox state-dependent way (2006), Biochem. Biophys. Res. Commun., 348, 25-35.
[Herbette 2005] Herbette, S.; Menn, A.L.; Rousselle, P.; Ameglio, T.; Faltin, Z.; Branlard, G.; Eshdat, Y.; Julien, J.L.; Drevet, J.R.; Roeckel-Drevet, P. Modification of photosynthetic regulation in tomato overexpressing glutathione peroxidase (2005), Biochim. Biophys. Acta, 1724, 108-118.
[Kaynar 2005] Kaynar, H.; Meral, M.; Turhan, H.; Keles, M.; Celik, G.; Akcay, F. Glutathione peroxidase, glutathione-S-transferase, catalase, xanthine oxidase, Cu-Zn superoxide dismutase activities, total glutathione, nitric oxide, and malondialdehyde levels in erythrocytes of patients with small cell and non-small cell lung cancer (2005), Cancer Lett., 227, 133-139.
[Yamasaki 2006] Yamasaki, T.; Tahara, K.; Takano, S.; Inoue-Murayama, M.; Rose, M.T.; Minashima, T.; Aso, H.; Ito, S. Mechanism of plasma glutathione peroxidase production in bovine adipocytes (2006), Cell Tissue Res., 326, 139-147.
[Zhang 2005] Zhang, Y.; Handy, D.E.; Loscalzo, J. Adenosine-dependent induction of glutathione peroxidase 1 in human primary endothelial cells and protection against oxidative stress (2005), Circ. Res., 96, 831-837.
[Yu 2005] Yu, H.; Liu, J.; Liu, X.; Zang, T.; Luo, G.; Shen, J. Kinetic studies on the glutathione peroxidase activity of selenium-containing glutathione transferase (2005), Comp. Biochem. Physiol. B, 141B, 382-389.
[Thompson 2006] Thompson, J.L.; Thomas, P.M.; Schuller, K.A. Purification and properties of a glutathione peroxidase from Southern bluefin tuna (Thunnus maccoyii) liver (2006), Comp. Biochem. Physiol. B, 144B, 86-93.
[McLean 2005] McLean, C.W.; Mirochnitchenko, O.; Claus, C.P.; Noble-Haeusslein, L.J.; Ferriero, D.M. Overexpression of glutathione peroxidase protects immature murine neurons from oxidative stress (2005), Dev. Neurosci., 27, 169-175.
[Mysore 2005] Mysore, T.B.; Shinkel, T.A.; Collins, J.; Salvaris, E.J.; Fisicaro, N.; Murray-Segal, L.J.; Johnson, L.E.; Lepore, D.A.; Walters, S.N.; Stokes, R.; Chandra, A.P.; OConnell, P.J.; dApice, A.J.; Cowan, P.J. Overexpression of glutathione peroxidase with two isoforms of superoxide dismutase protects mouse islets from oxidative injury and improves islet graft function (2005), Diabetes, 54, 2109-2116.
[Drew 2005] Drew, J.E.; Farquharson, A.J.; Arthur, J.R.; Morrice, P.C.; Duthie, G.G. Novel sites of cytosolic glutathione peroxidase expression in colon (2005), FEBS Lett., 579, 6135-6139.
[Steinbrenner 2006] Steinbrenner, H.; Bilgic, E.; Alili, L.; Sies, H.; Brenneisen, P. Selenoprotein P protects endothelial cells from oxidative damage by stimulation of glutathione peroxidase expression and activity (2006), Free Radic. Res., 40, 936-943.
[Lei 2005] Lei, X.G.; Cheng, W.H. New roles for an old selenoenzyme: evidence from glutathione peroxidase-1 null and overexpressing mice (2005), J. Nutr., 135, 2295-2298.
[Esworthy 2005] Esworthy, R.S.; Yang, L.; Frankel, P.H.; Chu, F.F. Epithelium-specific glutathione peroxidase, Gpx2, is involved in the prevention of intestinal inflammation in selenium-deficient mice (2005), J. Nutr., 135, 740-745.
[Romanowska 2007] Romanowska, M.; Kikawa, K.D.; Fields, J.R.; Maciag, A.; North, S.L.; Shiao, Y.H.; Kasprzak, K.S.; Anderson, L.M. Effects of selenium supplementation on expression of glutathione peroxidase isoforms in cultured human lung adenocarcinoma cell lines (2007), Lung Cancer, 55, 35-42.
[Drevet 2006] Drevet, J.R. The antioxidant glutathione peroxidase family and spermatozoa: a complex story (2006), Mol. Cell. Endocrinol., 250, 70-79.
[Luciano 2006] Luciano, A.M.; Goudet, G.; Perazzoli, F.; Lahuec, C.; Gerard, N. Glutathione content and glutathione peroxidase expression in in vivo and in vitro matured equine oocytes (2006), Mol. Reprod. Dev., 73, 658-666.
[Vaisberg 2005] Vaisberg, C.N.; Jelezarsky, L.V.; Dishlianova, B.; Chaushev, T.A. Activity, substrate detection and immunolocalization of glutathione peroxidase (GPx) in bovine reproductive organs and semen (2005), Theriogenology, 64, 416-428.
[Yang 2006b] Yang, M.S.; Chan, H.W.; Yu, L.C. Glutathione peroxidase and glutathione reductase activities are partially responsible for determining the susceptibility of cells to oxidative stress (2006), Toxicology, 226, 126-130.
[Lee 2007] Lee, P.Y.; Kho, C.W.; Lee, d.o..H.; Kang, S.; Kang, S.; Lee, S.C.; Park, B.C.; Cho, S.; Bae, K.H.; Park, S.G. Glutathione peroxidase 3 of Saccharomyces cerevisiae suppresses non-enzymatic proteolysis of glutamine synthetase in an activity-independent manner (2007), Biochem. Biophys. Res. Commun., 362, 405-409.
[Bertelsmann 2007] Bertelsmann, H.; Kuehbacher, M.; Weseloh, G.; Kyriakopoulos, A.; Behne, D. Sperm nuclei glutathione peroxidases and their occurrence in animal species with cysteine-containing protamines (2007), Biochim. Biophys. Acta, 1770, 1459-1467.
[Cunha Bastos 2007] Cunha Bastos, V.L.; Salles, J.B.; Valente, R.H.; Leon, I.R.; Perales, J.; Dantas, R.F.; Albano, R.M.; Bastos, F.F.; Cunha Bastos, J. Cytosolic glutathione peroxidase from liver of pacu (Piaractus mesopotamicus), a hypoxia-tolerant fish of the Pantanal (2007), Biochimie, 89, 1332-1342.
[Eybl 2007] Eybl, V.; Kotyzova, D.; Sykora, J.; Topolcan, O.; Pikner, R.; Mihaljevic, M.; Brtko, J.; Glattre, E. Effects of selenium and tellurium on the activity of selenoenzymes glutathione peroxidase and type I iodothyronine deiodinase, trace element thyroid level, and thyroid hormone status in rats (2007), Biol. Trace Elem. Res., 117, 105-114.
[Liu 2008] Liu, L.; Mao, S.Z.; Liu, X.M.; Huang, X.; Xu, J.Y.; Liu, J.Q.; Luo, G.M.; Shen, J.C. Functional mimicry of the active site of glutathione peroxidase by glutathione imprinted selenium-containing protein (2008), Biomacromolecules, 9, 363-368.
[Robertson 2007] Robertson, R.P.; Harmon, J.S. Pancreatic islet beta-cell and oxidative stress: the importance of glutathione peroxidase (2007), FEBS Lett., 581, 3743-3748.
[Savaskan 2007b] Savaskan, N.E.; Borchert, A.; Braeuer, A.U.; Kuhn, H. Role for glutathione peroxidase-4 in brain development and neuronal apoptosis: specific induction of enzyme expression in reactive astrocytes following brain injury (2007), Free Radic. Biol. Med., 43, 191-201.
[Chrissobolis 2008] Chrissobolis, S.; Didion, S.P.; Kinzenbaw, D.A.; Schrader, L.I.; Dayal, S.; Lentz, S.R.; Faraci, F.M. Glutathione peroxidase-1 plays a major role in protecting against angiotensin II-induced vascular dysfunction (2008), Hypertension, 51, 872-877.
[Zheng 2008] Zheng, K.; Board, P.G.; Fei, X.; Sun, Y.; Lv, S.; Yan, G.; Liu, J.; Shen, J.; Luo, G. A novel selenium-containing glutathione transferase zeta1-1, the activity of which surpasses the level of some native glutathione peroxidases (2008), Int. J. Biochem. Cell Biol., 40, 2090-2097.
[Barschak 2007] Barschak, A.G.; Sitta, A.; Deon, M.; Barden, A.T.; Schmitt, G.O.; Dutra-Filho, C.S.; Wajner, M.; Vargas, C.R. Erythrocyte glutathione peroxidase activity and plasma selenium concentration are reduced in maple syrup urine disease patients during treatment (2007), Int. J. Dev. Neurosci., 25, 335-338.
[Durmaz 2007] Durmaz, A.; Dikmen, N. Homocysteine effects on cellular glutathione peroxidase (GPx-1) activity under in vitro conditions (2007), J. Enzyme Inhib. Med. Chem., 22, 733-738.
[Prasad 2008] Prasad, C.V.; Kodliwadmath, M.V.; Kodliwadmath, G.B. Erythrocyte glutathione peroxidase, glutathione reductase activities and blood glutathione content in leprosy (2008), J. Infect., 56, 469-473.
[Huo 2008] Huo, R.; Wei, J.; Xu, J.; Lv, S.; Zheng, Q.; Yan, F.; Su, J.; Fan, J.; Li, J.; Duan, Y.; Yu, Y.; Jin, F.; Sun, W.; Shi, Y.; Cong, D.; Li, W.; Yan, G.; Luo, G. Human catalytic antibody Se-scFv-B3 with high glutathione peroxidase activity (2008), J. Mol. Recognit., 21, 324-329.
[Ding 2007] Ding, W.Q.; Lind, S.E. Phospholipid hydroperoxide glutathione peroxidase plays a role in protecting cancer cells from docosahexaenoic acid-induced cytotoxicity (2007), Mol. Cancer Ther., 6, 1467-1474.
[Thirunavukkarasu 2008] Thirunavukkarasu, C.; Premkumar, K.; Sheriff, A.K.; Sakthisekaran, D. Sodium selenite enhances glutathione peroxidase activity and DNA strand breaks in hepatoma induced by N-nitrosodiethylamine and promoted by phenobarbital (2008), Mol. Cell. Biochem., 310, 129-139.
[Jacobson 2007] Jacobson, G.A.; Yee, K.C.; Ng, C.H. Elevated plasma glutathione peroxidase concentration in acute severe asthma: comparison with plasma glutathione peroxidase activity, selenium and malondialdehyde (2007), Scand. J. Clin. Lab. Invest., 67, 423-430.
[Jelezarsky 2008] Jelezarsky, L.; Vaisberg, C.h.; Chaushev, T.; Sapundjiev, E. Localization and characterization of glutathione peroxidase (GPx) in boar accessory sex glands, seminal plasma, and spermatozoa and activity of GPx in boar semen (2008), Theriogenology, 69, 139-145.
[Sobekova 2009] Sobekova, A.; Holovska, K.; Lenartova, V.; Legath, J.; Javorsky, P. The alteration of glutathione peroxidase activity in rat organs after lead exposure (2009), Acta Physiol. Hung., 96, 37-44.
[Gudmundsdottir 2008] Gudmundsdottir, K.B.; Kristinsson, J.; Sigurdarson, S.; Eiriksson, T.; Johannesson, T. Glutathione peroxidase (GPX) activity in blood of ewes on farms in different scrapie categories in Iceland (2008), Acta Vet. Scand., 50, 23.
[Tsuru-Aoyagi 2009] Tsuru-Aoyagi, K.; Potts, M.B.; Trivedi, A.; Pfankuch, T.; Raber, J.; Wendland, M.; Claus, C.P.; Koh, S.E.; Ferriero, D.; Noble-Haeusslein, L.J. Glutathione peroxidase activity modulates recovery in the injured immature brain (2009), Ann. Neurol., 65, 540-549.
[Shulgin 2008] Shulgin, K.; Popova, T.; Rakhmanova, T. Isolation and purification of glutathione peroxidase (2008), Appl. Biochem. Microbiol., 44, 247-250.
[Wang 2009] Wang, Y. Differential effects of sodium selenite and nano-Se on growth performance, tissue Se distribution, and glutathione peroxidase activity of avian broiler (2009), Biol. Trace Elem. Res., 128, 184-190.
[Ha 2009] Ha, E.J.; Smith, A.M. Selenium-dependent glutathione peroxidase activity is increased in healthy post-menopausal women (2009), Biol. Trace Elem. Res., 131, 90-95.
[Banning 2008] Banning, A.; Kipp, A.; Schmitmeier, S.; Loewinger, M.; Florian, S.; Krehl, S.; Thalmann, S.; Thierbach, R.; Steinberg, P.; Brigelius-Flohe, R. Glutathione peroxidase 2 inhibits cyclooxygenase-2-mediated migration and invasion of HT-29 adenocarcinoma cells but supports their growth as tumors in nude mice (2008), Cancer Res., 68, 9746-9753.
[Espinoza 2008] Espinoza, S.E.; Guo, H.; Fedarko, N.; DeZern, A.; Fried, L.P.; Xue, Q.L.; Leng, S.; Beamer, B.; Walston, J.D. Glutathione peroxidase enzyme activity in aging (2008), J. Gerontol. A Biol. Sci. Med. Sci., 63, 505-509.
[He 2009] He, T.; Joyner, M.J.; Katusic, Z.S. Aging decreases expression and activity of glutathione peroxidase-1 in human endothelial progenitor cells (2009), Microvasc. Res., 78, 447-452.
[Chung 2009] Chung, S.S.; Kim, M.; Youn, B.S.; Lee, N.S.; Park, J.W.; Lee, I.K.; Lee, Y.S.; Kim, J.B.; Cho, Y.M.; Lee, H.K.; Park, K.S. Glutathione peroxidase 3 mediates the antioxidant effect of peroxisome proliferator-activated receptor gamma in human skeletal muscle cells (2009), Mol. Cell. Biol., 29, 20-30.
[Haluskova 2009] Haluskova, L.; Valentovicova, K.; Huttova, J.; Mistrik, I.; Tamas, L. Effect of abiotic stresses on glutathione peroxidase and glutathione S-transferase activity in barley root tips (2009), Plant Physiol. Biochem., 47, 1069-1074.
[Takata 2009] Takata, Y.; Morris, J.S.; King, I.B.; Kristal, A.R.; Lin, D.W.; Peters, U. Correlation between selenium concentrations and glutathione peroxidase activity in serum and human prostate tissue (2009), Prostate, 69, 1635-1642.
[Gallo 2009] Gallo, G.; Martino, G. Red blood cell glutathione peroxidase activity in female nulligravid and pregnant rats (2009), Reprod. Biol. Endocrinol., 7, 7-7.
[Yang 2010] Yang, W.H.; Park, S.Y.; Ji, S.; Kang, J.G.; Kim, J.-E.; Song, H.; Mook-Jung, I.; Choe, K.-M.; Cho, J.W. O-GlcNAcylation regulates hyperglycemia-induced GPX1 activation (2010), Biochem. Biophys. Res. Commun., 391, 756-761.
[Westphal 2009] Westphal, K.; Stangl, V.; Faehling, M.; Dreger, H.; Weller, A.; Baumann, G.; Stangl, K.; Meiners, S. Human-specific induction of glutathione peroxidase-3 by proteasome inhibition in cardiovascular cells (2009), Free Radic. Biol. Med., 47, 1652-1660.
[Franco 2009] Franco, J.L.; Posser, T.; Dunkley, P.R.; Dickson, P.W.; Mattos, J.J.; Martins, R.; Bainy, A.C.; Marques, M.R.; Dafre, A.L.; Farina, M. Methylmercury neurotoxicity is associated with inhibition of the antioxidant enzyme glutathione peroxidase (2009), Free Radic. Biol. Med., 47, 449-457.
[Liu 2011] Liu, K.; Zhao, Y.; Chen, F.; Gu, Z.; Bu, G. Enhanced glutathione peroxidases (GPx) activity in young barley seedlings enriched with selenium (2011), Afr. J. Biotechnol., 10, 11483-11487.
[Pilarczyk 2012] Pilarczyk, B.; Jankowiak, D.; Tomza-Marciniak, A.; Pilarczyk, R.; Sablik, P.; Drozd, R.; Tylkowska, A.; Skolmowska, M. Selenium concentration and glutathione peroxidase (GSH-Px) activity in serum of cows at different stages of lactation (2012), Biol. Trace Elem. Res., 147, 91-96.
[Zhang 2011] Zhang, L.; Liu, X.; Chen, L.; You, L.; Pei, D.; Cong, M.; Zhao, J.; Li, C.; Liu, D.; Yu, J.; Wu, H. Transcriptional regulation of selenium-dependent glutathione peroxidase from Venerupis philippinarum in response to pathogen and contaminants challenge (2011), Fish Shellfish Immunol., 31, 831-837.
[Xia 2013] Xia, X.F.; Zheng, J.J.; Shao, G.M.; Wang, J.L.; Liu, X.S.; Wang, Y.F. Cloning and functional analysis of glutathione peroxidase gene in red swamp crayfish Procambarus clarkii (2013), Fish Shellfish Immunol., 34, 1587-1595.
[Branco 2012] Branco, V.; Canario, J.; Lu, J.; Holmgren, A.; Carvalho, C. Mercury and selenium interaction in vivo: effects on thioredoxin reductase and glutathione peroxidase (2012), Free Radic. Biol. Med., 52, 781-793.
[Nogales 2013] Nogales, F.; Ojeda, M.L.; Fenutria, M.; Murillo, M.L.; Carreras, O. Role of selenium and glutathione peroxidase on development, growth, and oxidative balance in rat offspring (2013), Reproduction, 146, 659-667.
[Jiao 2015] Jiao, S.; Yin, Y.; Zhang, R.; Zhong, S.; Wang, X.; Zhang, L.; Yang, L. Solvent-dependent catalytic behavior of telluride-containing guest artificial glutathione peroxidase using cumene hydroperoxide and 3-carboxyl-4-nitrobenzenethiol as substrates (2015), Asian J. Chem., 27, 2665-2668 .
[Pey 2017] Pey, A.; Zamoum, T.; Christen, R.; Merle, P.L.; Furla, P. Characterization of glutathione peroxidase diversity in the symbiotic sea anemone Anemonia viridis (2017), Biochimie, 132, 94-101 .
[Hidalgo 2014] Hidalgo, M.; Marchant, D.; Quidu, P.; Youcef-Ali, K.; Richalet, J.P.; Beaudry, M.; Besse, S.; Launay, T. Oxygen modulates the glutathione peroxidase activity during the L6 myoblast early differentiation process (2014), Cell. Physiol. Biochem., 33, 67-77 .
[Yin 2015] Yin, Y.; Jiao, S.; Wang, Y.; Zhang, R.; Shi, Z.; Hu, X. Construction of a artificial glutathione peroxidase with temperature-dependent activity based on a supramolecular graft copolymer (2015), ChemBioChem, 16, 670-676 .
[Kheirabadi 2016] Kheirabadi, R.; Izadyar, M.; Housiandokht, M.R. Computational kinetic modeling of the selenol catalytic activity as the glutathione peroxidase nanomimic (2016), J. Theor. Biol., 409, 108-114 .
[Wang 2014] Wang, L.; Zou, H.; Dong, Z.; Zhou, L.; Li, J.; Luo, Q.; Zhu, J.; Xu, J.; Liu, J. Temperature-driven switching of the catalytic activity of artificial glutathione peroxidase by the shape transition between the nanotubes and vesicle-like structures (2014), Langmuir, 30, 4013-4018 .
[Ibrahim 2016] Ibrahim, M.; Mohamed, M.; Ghazy, A.; El-Mogy, M.; Masoud, H. Purification and characterization of two glutathione peroxidases from embryo of the camel tick Hyalomma dromedarii (2016), Russ. J. Bioorg. Chem., 42, 272-281 .
[Li 2016] Li, M.; Wang, J.; Song, S.; Li, C. Molecular characterization of a novel nitric oxide synthase gene from Portunus trituberculatus and the roles of NO/O2(-)- generating and antioxidant systems in host immune responses to Hematodinium (2016), Fish Shellfish Immunol., 52, 263-277 .
[Wang 2017b] Wang, X.; Fang, G.; Yang, J.; Li, Y. A thioredoxin-dependent glutathione peroxidase (OsGPX5) is required for rice normal development and salt stress tolerance (2017), Plant Mol. Biol. Rep., 35, 333-342 .
[Badr 2021] Badr, H.; El-Baz, A.; Mohamed, I.; Shetaia, Y.; El-Sayed, A.S.A.; Sorour, N. Bioprocess optimization of glutathione production by Saccharomyces boulardii biochemical characterization of glutathione peroxidase (2021), Arch. Microbiol., 203, 6183-6196 .
[Chafik 2019] Chafik, A.; Essamadi, A.; Celik, S.; Solak, K.; Mavi, A. Characterization of an interesting selenium-dependent glutathione peroxidase (Se-GPx) protecting cells against environmental stress The Camelus dromedarius erythrocytes Se-GPx (2019), Biocatal. Agricult. Biotechnol., 18, 101000 .
[Hu 2018] Hu, J.; An, B.; Pan, T.; Li, Z.; Huang, L.; Li, X. Design, synthesis, and biological evaluation of histone deacetylase inhibitors possessing glutathione peroxidase-like and antioxidant activities against Alzheimers disease (2018), Bioorg. Med. Chem., 26, 5718-5729 .
[Razygraev 2018] Razygraev, A.; Yushina, A.; Titovich, I. A method of measuring glutathione peroxidase activity in murine brain in pharmacological experiments (2018), Bull. Exp. Biol. Med., 165, 292-295 .
[Ramadhani 2022] Ramadhani, D.; Suvifan, V.; Purnami, S.; Rahajeng, N.; Lusiyanti, Y.; Wanandi, S.; Wibowo, H.; Miura, T.; Syaifudin, M. Superoxide dismutase and glutathione peroxidase activities in a population exposed to high indoor radon concentration a preliminary report (2022), Free Radic. Res., 55, 1094-1103 .
[Yu 2021] Yu, S.C.; Kim, I.C.; Ri, K.J.; Ri, J.; Kuehn, H. New insight into the role of glutathione reductase in glutathione peroxidase-like activity determination by coupled reductase assay Molecular docking study (2021), J. Inorg. Biochem., 215, 111276 .